# Cation channels sperm associated
Organism: Homo sapiens
Source: HGNC, mainclass

Members (4):
1. CATSPER1, CATSPER2, CATSPER3, CATSPER4